Blinded Prospective Evaluation of Computer-Based Mechanistic Schizophrenia Disease Model for Predicting Drug Response
Blinded Prospective Evaluation of Computer-Based Mechanistic Schizophrenia Disease Model for Predicting Drug Response. Hugo Geerts, et al. PLoS One. 2012;7(12):e49732. PMC3522663, F2

This model was derived from the neuroarchitecture and neurophysiology of the relevant parts of the nigro-striatal motor pathway. We consider the D1-mediated direct pathway, the D2 mediated indirect pathway, and a pathway with both D1 and D2 receptors. We combine this with the effect of thalamic excitation on the supplementary motor area using a multi-compartment model of the pyramidal neuron . Pharmacological agents can affect the model in many different ways. SNr = substantia migra pars reticulata. SNc = substantia nigra pars compacta.
